Pathway: protoporphyrin-IX biosynthesis
Organism: Rickettsia bellii (strain OSU 85-389)

Class: Porphyrin-containing compound metabolism

Sub-pathway: coproporphyrinogen-III from 5-aminolevulinate
Step 2 of 4: Porphobilinogen deaminase, gene hemC (A1I_06040), UniProt A8GXC8, EC 2.5.1.61
  4 porphobilinogen + H2O = hydroxymethylbilane + 4 NH4(+) [RHEA:13185]
  Cofactors: dipyrromethane
  Function: Tetrapolymerization of the monopyrrole PBG into the hydroxymethylbilane pre-uroporphyrinogen in several discrete steps.
  Evidence for the pathway: by sequence model
Step 4 of 4: Uroporphyrinogen decarboxylase, gene hemE (A1I_07950), UniProt A8GYD8, EC 4.1.1.37
  uroporphyrinogen III + 4 H(+) = coproporphyrinogen III + 4 CO2 [RHEA:19865]
  Location: Cytoplasm
  Evidence for the pathway: by sequence model

Sub-pathway: protoporphyrinogen-IX from coproporphyrinogen-III (O2 route)
Step 1 of 1: Oxygen-dependent coproporphyrinogen-III oxidase, gene hemF (A1I_07665), UniProt A8GY81, EC 1.3.3.3
  coproporphyrinogen III + O2 + 2 H(+) = protoporphyrinogen IX + 2 CO2 + 2 H2O [RHEA:18257]
  Cofactors: a divalent metal cation
  Location: Cytoplasm
  Evidence for the pathway: by sequence model
